Pathway figure: Schematic reveals the involvement of H2 via the JNK pathway and the potential protective effects in the progression of osteoarthritis
Paper: Hydrogen (H2) Alleviates Osteoarthritis by Inhibiting Apoptosis and Inflammation via the JNK Signaling Pathway. Hongwei Lu, et al. J Inflamm Res. 2021;14:1387-1402. PMC8053515, F8
Possible Homo sapiens genes, matched automatically to the figure's text: MAPK8, MAPK9, MAPK10, ADAMTS5, BCL2, BAX
